MGST3 (Homo sapiens): relations recorded in HumanCyc
Pathway Commons derived these pairs by rule from the database's reactions. Any PMIDs belong to those reactions, and may not test the pair.

MGST3 catalyses a step that follows the step catalysed by ESD [PMID 3372534, 3770744, 4436331, 4768551, 8703034, 8812420 and 2 more]; ETHE1 [PMID 19136963, 23144459]; GSR [PMID 923580, 947404, 1569062, 3372534, 4448168, 8703034 and 4 more]; GSS [PMID 3372534, 7646467, 8703034, 8812420, 9278457, 10369661 and 1 more]; HAGH; N6AMT1 [PMID 21193388]; TRMT112 [PMID 21193388]; TST [PMID 25225291].